One subsystem of Capuani2015 - Human Core Catabolic Network (BioModels MODEL1506170000), a genome-scale metabolic model of Homo sapiens: 8 reactions and 10 genes.

reaction | equation | compartment | EC | gene rule | PMID
glucose 6-phosphate dehydrogenase | D-Glucose 6-phosphate + Nicotinamide adenine dinucleotide phosphate <=> 6-phospho-D-glucono-1,5-lactone + H+ + Nicotinamide adenine dinucleotide phosphate - reduced | model | 1.1.1.49 | 2539.1 | -
_6-phosphogluconolactonase | 6-phospho-D-glucono-1,5-lactone + H2O => 6-Phospho-D-gluconate + H+ | model | 3.1.1.31 | 25796.1 | -
phosphogluconate dehydrogenase | 6-Phospho-D-gluconate + Nicotinamide adenine dinucleotide phosphate => CO2 + Nicotinamide adenine dinucleotide phosphate - reduced + D-Ribulose 5-phosphate | model | 1.1.1.44 | 5226.1 | -
ribulose 5-phosphate 3-epimerase | D-Ribulose 5-phosphate <=> D-Xylulose 5-phosphate | model | 5.1.3.1 | (6120.1) or (6120.2) | -
transketolase | alpha-D-Ribose 5-phosphate + D-Xylulose 5-phosphate <=> Glyceraldehyde 3-phosphate + Sedoheptulose 7-phosphate | model | 2.2.1.1 | (7086.1) or (84076.1) or (8277.1) | -
transaldolase | Glyceraldehyde 3-phosphate + Sedoheptulose 7-phosphate <=> D-Erythrose 4-phosphate + D-Fructose 6-phosphate | model | 2.2.1.2 | 6888.1 | -
transketolase | D-Erythrose 4-phosphate + D-Xylulose 5-phosphate <=> D-Fructose 6-phosphate + Glyceraldehyde 3-phosphate | model | 2.2.1.1 | (7086.1) or (84076.1) or (8277.1) | -
ribose-5-phosphate isomerase | alpha-D-Ribose 5-phosphate <=> D-Ribulose 5-phosphate | model | 5.3.1.6 | 22934.1 | -

Subsystem: Pentose Phosphate Pathway